Protein neddylation in Homo sapiens (Human)

Class: Protein modification

Member: NEDD8-activating enzyme E1 regulatory subunit, gene NAE1, UniProt Q13564
  Regulation: Binding of TP53BP2 to the regulatory subunit NAE1 decreases neddylation activity.
  Location: Cell membrane
  Function: Regulatory subunit of the dimeric UBA3-NAE1 E1 enzyme. E1 activates NEDD8 by first adenylating its C-terminal glycine residue with ATP, thereafter linking this residue to the side chain of the catalytic cysteine, yielding a NEDD8-UBA3 thioester and free AMP. E1 finally transfers NEDD8 to the catalytic cysteine of UBE2M. Necessary for cell cycle progression through the S-M checkpoint. Overexpression of NAE1 causes apoptosis through deregulation of NEDD8 conjugation. The covalent attachment of NEDD8 to target proteins is known as 'neddylation' and the process is involved in the regulation of cell growth, viability and development.
Member: E3 ubiquitin-protein ligase RBX1, gene RBX1, UniProt P62877, EC 2.3.2.27, 2.3.2.32
  S-ubiquitinyl-[E2 ubiquitin-conjugating enzyme]-L-cysteine + [acceptor protein]-L-lysine = [E2 ubiquitin-conjugating enzyme]-L-cysteine + N(6)-ubiquitinyl-[acceptor protein]-L-lysine. PMID:11027288, PMID:38326650
  S-[NEDD8-protein]-yl-[E2 NEDD8-conjugating enzyme]-L-cysteine + [cullin]-L-lysine = [E2 NEDD8-conjugating enzyme]-L-cysteine + N(6)-[NEDD8-protein]-yl-[cullin]-L-lysine. PMID:11027288
  Location: Cytoplasm. Nucleus
  Function: E3 ubiquitin ligase component of multiple cullin-RING-based E3 ubiquitin-protein ligase (CRLs) complexes which mediate the ubiquitination and subsequent proteasomal degradation of target proteins, including proteins involved in cell cycle progression, signal transduction, transcription and transcription-coupled nucleotide excision repair (PubMed:10230407, PubMed:10579999, PubMed:11961546, PubMed:15983046, PubMed:16678110, PubMed:19112177, PubMed:19679664, PubMed:22748924, PubMed:23455478, PubMed:27565346, PubMed:29769719, PubMed:32355176, PubMed:33417871, PubMed:37844242, PubMed:38326650, PubMed:39504960, PubMed:39667934, PubMed:38316879, PubMed:41577659, PubMed:41577659). CRLs complexes and ARIH1 collaborate in tandem to mediate ubiquitination of target proteins, ARIH1 mediating addition of the first ubiquitin on CRLs targets (PubMed:27565346). The functional specificity of the E3 ubiquitin-protein ligase complexes depends on the variable substrate recognition components. As a component of the CSA complex mediates ubiquitination of Pol II subunit POLR2A at 'Lys-1268', a critical TC-NER checkpoint (PubMed:32355176, PubMed:34526721). Core component of the Cul7-RING(FBXW8) ubiquitin ligase complex, which mediates the ubiquitination and subsequent proteasomal degradation of target proteins (PubMed:35982156). Core component of a Cul9-RING ubiquitin ligase complex composed of CUL9 and RBX1, which mediates mono-ubiquitination of p53/TP53 (PubMed:38605244). Recruits the E2 ubiquitin-conjugating enzyme CDC34 to the complex and brings it into close proximity to the substrate. Probably also stimulates CDC34 autoubiquitination. May be required for histone H3 and histone H4 ubiquitination in response to ultraviolet and for subsequent DNA repair. Promotes the neddylation of CUL1, CUL2, CUL4 and CUL4 via its interaction with UBE2M. The E3 ubiquitin-protein ligase activity of the complex is dependent on the neddylation of the cullin subunit (PubMed:38326650). The E3 ubiquitin-protein ligase activity is regulated by the COP9 signalosome (CSN), which restores the ligase to its inactive state and resets it for substrate recognition by reversing the activating neddylation on the cullin (PubMed:41577659). Involved in the ubiquitination of KEAP1, ENC1 and KLHL41. In concert with ATF2 and CUL3, promotes degradation of KAT5 thereby attenuating its ability to acetylate and activate ATM. As part of a multisubunit complex composed of elongin BC complex (ELOB and ELOC), elongin A/ELOA, RBX1 and CUL5; polyubiquitinates monoubiquitinated POLR2A (PubMed:19920177).
  Evidence for the pathway: experimental (PMID:11027288)
Member: RING-box protein 2, gene RNF7, UniProt Q9UBF6, EC 2.3.2.27, 2.3.2.32
  S-ubiquitinyl-[E2 ubiquitin-conjugating enzyme]-L-cysteine + [acceptor protein]-L-lysine = [E2 ubiquitin-conjugating enzyme]-L-cysteine + N(6)-ubiquitinyl-[acceptor protein]-L-lysine. PMID:16874460, PMID:33268465, PMID:34518685
  S-[NEDD8-protein]-yl-[E2 NEDD8-conjugating enzyme]-L-cysteine + [cullin]-L-lysine = [E2 NEDD8-conjugating enzyme]-L-cysteine + N(6)-[NEDD8-protein]-yl-[cullin]-L-lysine. PMID:19250909, PMID:23300442
  Location: Cytoplasm. Nucleus
  Evidence for the pathway: experimental (PMID:19250909, PMID:23300442, PMID:40963025)
Member: NEDD8-activating enzyme E1 catalytic subunit, gene UBA3, UniProt Q8TBC4, EC 6.2.1.64
  ATP + [NEDD8 protein] + [E1 NEDD8-activating enzyme]-L-cysteine = AMP + diphosphate + [E1 NEDD8-activating enzyme]-S-[NEDD8 protein]-yl-L-cysteine. PMID:9694792
  Regulation: Binding of TP53BP2 to the regulatory subunit NAE1 decreases activity.
  Function: Catalytic subunit of the dimeric UBA3-NAE1 E1 enzyme. E1 activates NEDD8 by first adenylating its C-terminal glycine residue with ATP, thereafter linking this residue to the side chain of the catalytic cysteine, yielding a NEDD8-UBA3 thioester and free AMP. E1 finally transfers NEDD8 to the catalytic cysteine of UBE2M. Down-regulates steroid receptor activity. Necessary for cell cycle progression.
Member: NEDD8-conjugating enzyme UBE2F, gene UBE2F, UniProt Q969M7, EC 2.3.2.34
  [E1 NEDD8-activating enzyme]-S-[NEDD8 protein]-yl-L-cysteine + [E2 NEDD8-conjugating enzyme]-L-cysteine = [E1 NEDD8-activating enzyme]-L-cysteine + [E2 NEDD8-conjugating enzyme]-S-[NEDD8-protein]-yl-L-cysteine. PMID:23201271, PMID:23300442, PMID:38605244
  Function: Accepts the ubiquitin-like protein NEDD8 from the UBA3-NAE1 E1 complex and catalyzes its covalent attachment to other proteins (PubMed:19250909, PubMed:23201271). Together with the E3 ubiquitin ligase RNF7/RBX2, specifically neddylates cullin-5 (CUL5) (PubMed:19250909, PubMed:23201271, PubMed:23300442). Does not neddylate CUL1, CUL2, CUL3, CUL4A or CUL4B (PubMed:19250909, PubMed:23201271). Mediates neddylation of the CUL9-RBX1 complex (PubMed:38605244).
  Function: (Microbial infection) Following infection by HIV-1 virus, participates to HIV-1 Vif protein-mediated ubiquitination and degradation of APOBEC3G by mediating neddylation of cullin-5 (CUL5).
  Evidence for the pathway: experimental (PMID:19250909, PMID:23201271, PMID:23300442)
Member: NEDD8-conjugating enzyme Ubc12, gene UBE2M, UniProt P61081, EC 2.3.2.34
  [E1 NEDD8-activating enzyme]-S-[NEDD8 protein]-yl-L-cysteine + [E2 NEDD8-conjugating enzyme]-L-cysteine = [E1 NEDD8-activating enzyme]-L-cysteine + [E2 NEDD8-conjugating enzyme]-S-[NEDD8-protein]-yl-L-cysteine. PMID:15361859
